MNXR180524: dTMP Kinase

Reaction: dTDP (MNXM152) + ADP (MNXM40333) = ATP (MNXM3) + Deoxy-TMP (MNXM507652)
Not balanced or not checked.
Compounds:
- dTDP (MNXM152; chebi:58369), C10H13N2O11P2, charge -3, SMILES CC1=CN([C@H]2C[C@H](O)[C@@H](COP(=O)([O-])OP(=O)([O-])[O-])O2)C(=O)NC1=O
- ADP (MNXM40333; chebi:456216), C10H12N5O10P2, charge -3, SMILES NC1=NC=NC2=C1N=CN2[C@@H]1O[C@H](COP(=O)([O-])OP(=O)([O-])[O-])[C@@H](O)[C@H]1O
- ATP (MNXM3; chebi:30616), C10H12N5O13P3, charge -4, SMILES NC1=NC=NC2=C1N=CN2[C@@H]1O[C@H](COP(=O)([O-])OP(=O)([O-])OP(=O)([O-])[O-])[C@@H](O)[C@H]1O
- Deoxy-TMP (MNXM507652; seedM:cpd29986)
EC numbers: 2.7.4.9 (dTMP kinase)

The same reaction in each source database:
- ModelSEED rxn34043 (dTMP Kinase; JM_Cre_466): ATP + Deoxy-TMP = ADP + dTDP
